SNX17: innate immunity interactions
Curated in InnateDB. Organism: Homo sapiens.

PLCG1 interacts with SNX17 (physical association). peptide array, PMID 17474147
SNX17 interacts with SELP (physical association). two hybrid, PMID 11237770